Regulon: ZntR regulon
Organism: Shewanella piezotolerans WP3
Source: RegPrecise 3
Regulator type: Transcription factor
Regulation mode: activator
Size: 1 genes in 1 operons
Method: comparative genomics reconstruction; positions are relative to the first gene's start codon
Biological process: Zinc resistance; Cadmium resistance
Effector: Zinc ion, (Zn2+); Cadmium, ion (Cd2+)
Regulator family: MerR
Regulator locus tag: swp_4723
Regulog: ZntR - Shewanellaceae

Regulated operons:
- zntR. Site: ACCTTGGATACAACTCCAAGGT at -96 (score 6.8). Genes: zntR (swp_4723): Zinc resistance transcriptional regulator, MerR family.
